Triceptide (FwwB) note: structure show here was a trypsin digested fragment biosynthetic gene cluster from Actinospica  robiniae  DSM 44927 (MIBiG BGC0002954)

Organism: Actinospica  robiniae  DSM 44927 (NCBI taxon 479430)
Biosynthetic class: ribosomal, RiPP (RiPP type other; Triceptide family (Nat Prod Rep, https://doi.org/10.1039/D3NP00030C); precursor peptide amcA, core MTILQELAASDAPQLLQLIADGATDAPAPIMAGFDNRPTWDNKGGSFDNRPSWDNWSKK)
Locus: NZ_KI632511.1, positions 6106308-6110041. Evidence linking the locus to the compound: Heterologous expression [doi:10.1021/acschembio.2c00621]
Annotation: completeness unknown, quality high, entry pending.

Compounds
- Triceptide (FwwB) note: structure show here was a trypsin digested fragment: class Macrocyclic; SMILES [H]N([C@@H]([C@@H](C(N)=O)C(C=CC=C12)=C2N([H])C=C1C3)C(N[C@H](C(N[C@H]4CO)=O)CC5=CNC6=C5C=CC=C6[C@H](CCCN)[C@@H](C(N[C@@H](CCCCN)C(O)=O)=O)N([H])C4=O)=O)C([C@@H](NC([C@H]3NC([C@H](CO)NC([C@H]7N(C([C@H](CCCNC(N)=N)NC([C@H](CC(N)=O)NC([C@H](CC(O)=O)NC([C@H](CC8=CC=CC=C8)NC([C@H](CO)N)=O)=O)=O)=O)=O)CCC7)=O)=O)=O)CC(O)=O)=O; structure evidence: NMR [doi:10.1021/acschembio.2c00621]; MS/MS [doi:10.1021/acschembio.2c00621]; Chemical derivatisation [doi:10.1021/acschembio.2c00621]

End product (mature natural products) is yet to be discovered

Genes, in cluster order
- amcB (ACTRO_RS25995, WP_211244412.1; 481 aa, + strand): cyclophane-forming radical SAM peptide maturase AmcB
- amcA (ACTRO_RS26000, WP_034267136.1; 59 aa, + strand): precursor
- ACTRO_RS43915 (WP_051451401.1; 222 aa, + strand): pentapeptide repeat-containing protein. predicted role: other
- ACTRO_RS26010 (WP_034267140.1; 236 aa, + strand): hypothetical protein
- ACTRO_RS26015 (WP_051451402.1; 158 aa, + strand): prepilin peptidase. EC 3.4.23.43

Enzyme order: FwwA -> FwwB => Triceptide (FwwB), End product (mature natural products) is yet to be discovered (makes a precursor) [doi:10.1021/acschembio.2c00621]

References: doi:10.1021/acschembio.2c00621